Organism: Mus musculus
Source: PhosphoSitePlus regulatory sites

Modified sites with a known effect (4):
- S288 phosphorylation: DDLEDSRsLSDDTDV | function: molecular association, regulation | protein binding: p53 (induced) | note: CK1a cooperates with MDMX to inhibit p53 DNA binding | PMID 29581299
- S341 phosphorylation: SKLTHSLsTSNITAI | function: molecular association, regulation | process: cell cycle regulation; signaling pathway regulation | protein binding: 14-3-3 gamma (induced) | PMID 22556425; 24190973
- S367 phosphorylation: PDCRRTIsAPVVRPK | function: protein degradation; molecular association, regulation | process: cell cycle regulation; apoptosis, inhibited; signaling pathway regulation | protein binding: 14-3-3 gamma (induced) | PMID 17823617; 19573810; 22556425; 24190973
- S402 phosphorylation: DLAHSSEsQEIISSA | function: protein degradation; molecular association, regulation | process: cell cycle regulation | protein binding: 14-3-3 gamma (induced) | PMID 19808970; 24190973

Protein: Mdm4 (MDM4 regulator of p53)
Protein type: EC 6.3.2.-; Ligase; UBIQUITIN LIGASE; Ubiquitin conjugating system; Ubiquitin ligase
UniProt: O35618
